# The Perylene Diimide-based Metal-Organic Cage (PD-MOC4c) Family (TC 1.D.230)

Transporter Classification Database family. Class 1: Channels/Pores; subclass 1.D: Non-Ribosomally Synthesized Channels.

The Perylene Diimide-based Metal-Organic Cage (PD-MOC4c) Family A perylene diimide-based metal-organic cage (MOC4c) is an efficient transmembrane transporter for ions and small molecules through the internal cavity of the cage (Hu et al. 2023). MOC4c could selectively transport different anions, as evidenced by vesicle-based fluorescence assays and planar lipid bilayer-based current recordings. Furthermore, MOC4c appears to facilitate calcein transport across the lipid bilayer membrane of a living cell, suggesting that MOC4c could be used as a biological tool for small molecule drugs transmembrane transport.